Organism: Homo sapiens

Regulation collected from pathway and interaction resources:
AR (Androgen receptor) regulates transcription of [this gene product] [HTRIdb; PMID 20610535]
hsa-miR-15a-5p targets the mRNA of [this gene product] [miRecords; PMID 18362358]
hsa-miR-16 targets the mRNA of [this gene product] [miRecords; PMID 18362358]
Binding partners, no direction known: HDAC1 [HINT, IntAct; PMID 23752268, 26496610, 33961781, 35271311]

Intercellular roles and location: intracellular

Target: PWWP2A
Identifier: Q96N64
Protein name: PWWP domain-containing protein 2A